RHEA:69268: a (Z)-N-(sulfonatooxy)alkenimidothioate = an alkenyl isothiocyanate + sulfate

Participants:
- a (Z)-N-(sulfonatooxy)alkenimidothioate [(Z)-N-(sulfonatooxy)alkenimidothioate]: CHEBI:183084; formula C3H3NO4S2R, charge -2; SMILES C=C*/C([S-])=N/OS(=O)(=O)[O-]
- an alkenyl isothiocyanate [alkenyl isothiocyanate]: CHEBI:183102; formula C3H3NSR, charge 0; SMILES C=C*N=C=S
- sulfate: CHEBI:16189; formula O4S, charge -2; SMILES O=S(=O)([O-])[O-]
Reaction SMILES (left to right): C=C*/C([S-])=N/OS(=O)(=O)[O-]>>C=C*N=C=S.O=S(=O)([O-])[O-]
Status: approved, chemically balanced.
Cross-references: MetaCyc RXN-8135
Comment: This reaction can occur spontaneously.
Specific form of: a (Z)-N-(sulfonatooxy)alkanimidothioate = an isothiocyanate + sulfate (RHEA:69264)
General form of 1 reaction(s):
- (Z)-N-(sulfonatooxy)prop-2-enimidothioate = allyl isothiocyanate + sulfate (RHEA:69272)

Literature: PMID:11752388, PMID:15845404
